A drug

Properties:
- Formula: C23H21FN6O3
- Exact mass: 448.1659
- Mol weight: 448.45

Efficacy:
- Antineoplastic, Serine/threonine kinase inhibitor

Targets:
- ATM

Pathways of the targets:
- NF-kappa B signaling pathway (hsa04064)
- FoxO signaling pathway (hsa04068)
- Cell cycle (hsa04110)
- p53 signaling pathway (hsa04115)
- Apoptosis (hsa04210)
- Cellular senescence (hsa04218)

This drug is Lartesertib (USAN/INN).
KEGG drug D13010

Classification:
- Target-based classification of drugs > Protein kinases > Serine/threonine kinases > Other > ATM

Cross-references:
- CAS: 2495096-26-7
- PubChem: 505028107
